SORBS1: pathway-derived functional interactions
Reactome functional interaction network. Organism: Homo sapiens.

SORBS1 acts on [activation] RHOQ.
SORBS1 is acted on by [activation] INS, INSR, IRS1.
SORBS1 is acted on by [catalysis, same complex, shared input] MYH11, MYL10, MYL11, MYL12A, MYL12B, MYL5, MYL6, MYL6B, MYL7, MYL9.
SORBS1 is functionally linked, without direction, to [same complex, shared input] CBL, CRK, RAPGEF1, SH2B2.
SORBS1 is functionally linked, without direction, to [same complex] CALD1, ITGA1, ITGB5, LMOD1, PXN, SORBS3, TLN1, TPM1, TPM2, TPM3, TPM4, VCL.